Liver X Receptor (LXR) activation leads to liver steatosis
Adverse outcome pathway 518, AOP-Wiki. Short name: LXR activation leads to liver steatosis

Abstract:
Liver X receptor (LXR) belongs to a class of nuclear receptors [Arhyl hydrocarbon receptor (AHR), Constitutive androstane receptor (CAR), Oestrogen receptor (ER), Farnesoid X receptor (FXR), Glucocorticoid receptor (GR), Peroxisome proliferator-activated receptor (PPAR), Pregnane X receptor (PXR), Retinoic acid receptor (RAR)] that are needed for normal liver function, but for which increased activaton (i.e. activation by binding by chemical stressors) can lead to liver injury, including steatosis (Mellor et al. 1996). An increasing number of chemical stressors have been shown to increase LXR activation (Moya et al. 2020). Activation of LXR has been linked to increased expression of a group of genes (ChREBP, SREBP-1c, FAS and SCD1) involved in increasing de novo fatty acid synthesis (Mellor et al. 1996, Schultz et al. 2000, Postic and Girard 2008). Increases in de novo fatty acid synthesis is one of the main pathways for increases in triglycerides in livers (Angrish et al. 2016). Increases in triglycerides can result in histological changes to cell structure and disruption of normal biochemical function, ultimately resulting in steatosis as a primary adverse outcome (Angrish et al. 2016; Mellor et al. 1996).

Events in order:
1. Molecular initiating event: Activation, LXR [molecular level]
2. Key event: Increased, Expression of LXR activated genes [molecular level]
3. Key event: Synthesis, De Novo Fatty Acid (FA) [cellular level]
4. Key event: Accumulation, Triglyceride [cellular level]
5. Adverse outcome: Increase, Liver steatosis [organ level]

Causal links:
- Activation, LXR -> Increased, Expression of LXR activated genes (adjacent, evidence high)
- Increased, Expression of LXR activated genes -> Synthesis, De Novo Fatty Acid (FA) (adjacent, evidence high)
- Synthesis, De Novo Fatty Acid (FA) -> Accumulation, Triglyceride (adjacent, evidence high)
- Accumulation, Triglyceride -> Increase, Liver steatosis (adjacent, evidence high)

Taxa (evidence): Vertebrates (high)
Life stages: Adults (high), Juvenile (moderate)
Sex: Unspecific (high)

Background:
This Adverse Outcome Pathway (AOP) was developed as part of an Environmental Protection Agency effort to represent putative AOPs from peer-reviewed literature which were heretofore unrepresented in the AOP-Wiki. The originating work for this AOP was: Landesmann, B., Goumenou, M., Munn, S., and Whelan, M. 2012. Description of Prototype Modes-of-Action Related to Repeated Dose Toxicity. European Commission Report EUR 25631, 49 pages. https://op.europa.eu/en/publication-detail/-/publication/d2b09726-8267-42de-8093-8c8981201d65/language-en This publication, and the work cited within, were used create and support this AOP and its respective KE and KER pages.
Flame retardants are of environmental and human health concern because of increased use and ability to leach into the environment. Exposure concerns include effects on reproduction, development, neurology, and endocrine pathways (Negi et al. 2021). This AOP focuses on a subset of endocrine disruption related to loss of lipid homeostasis, specifically the pathway in which activation of Liver X Receptor (LXR) leads to liver steatosis through increased de novo fatty acid synthesis. Environmental stressors result in activation of nuclear receptors linked to increases in triglyceride accumulation through several pathways. One of the primary pathways linked to triglyceride accumulation, and focus of this AOP, is through activation of the LXR gene and coordinated molecular responses leading to increased de novo fatty acid synthesis. This pathway has been particularly well studied in mammals (humans, lab mice, lab rats).
The focus of the originating work was to use an AOP framework to integrate lines of evidence from multiple disciplines based on evolving guidance developed by the Organization for Economic Cooperation and Development (OECD). Landesmann et al. (2012) provided initial network analysis based on literature review of empirical studies with focus on pathways leading to liver steatosis. The authors then used the AOP framework to identify a pathway: 1. originating with LXR activation; 2. intermediate steps increased gene expression of ChREBP, SREBP-1c, FAS, and SCD1; 3. increased de novo fatty acid synthesis; 4. liver triglyceride accumulation; 5. organelle, cellular, and tissue steps leading to steatosis.

Development strategy:
The originating authors conducted a literature search to develop a database of publications categorized by discipline or field of study: toxicology, epidemiology, exposure, and gene-environment interaction. The literature search relied on standard search engines such as Web of Science and Google Scholar, and the search strategy focused on toxicants known to disrupt lipid pathways in organisms, and diet studies with elevated levels of lipids. The originating authors reviewed references from individual citations to identify additional studies not captured through the literature search itself. They then included all relevant publications through 2023. Only studies focused primarily on developmental or neurotoxic endpoints were included; those focused on carcinogenesis or other systemic effects were not included unless there was a particular relevance to a neurotoxic or developmental outcome.
The scope of the aforementioned EPA project was limited to re-representing the AOP(s) as presented in the originating publication. The literature used to support this AOP and its constituent pages began with the originating publication and followed to the primary, secondary, and tertiary works cited therein. KE and KER page creation and re-use was determined using Handbook principles where page re-use was preferred.
The authors of AOP 518 also referred to AOP 34: LXR activation leading to hepatic steatosis by Marina Goumenou, coauthor of Landesmann et al. (2012). In contrast to AOP 34, we have condensed the number of key events leading to de novo fatty acid synthesis. We recognize that there is a complex interaction of genes within organisms, and focus attention on the role of upregulation of genes linked to increased LXR expression, leading to increased de novo fatty acid synthesis.

Regulatory relevance (Increase, Liver steatosis):
Steatosis is a regulatory endpoint and has been used as an endpoint in many US EPA assessments, including IRIS assessments.

Overall assessment:
1. Support for Biological Plausibility of Key Event Relationships: Is there a mechanistic relationship between KEup and KEdown consistent with established biological knowledge?
Key Event Relationship (KER) | Level of Support Strong = Extensive understanding of the KER based on extensive previous documentation and broad acceptance.
Relationship 3103: Activation, LXR leads to Increased, Expression of LXR activated genes | Strong support. The relationship between activation of Liver X receptor and genes linked to regulation of de novo fatty acid synthesis is broadly accepted and consistently supported across taxa.
Relationship 3104: Increased, Expression of LXR activated genes leads to Synthesis, De Novo Fatty Acid (FA) | Strong support. The relationship between Increased, Expression of LXR activated genes and Increased de novo fatty acid synthesis is broadly accepted and consistently supported across taxa.
Relationship 110: Synthesis, De Novo Fatty Acid (FA) leads to Accumulation, Triglyceride | Strong support. Increased de novo fatty acid synthesis is broadly recognized as a major pathway leading to accumulation of triglycerides, and consistently supported across taxa.
Relationship 2265: Accumulation, Triglyceride leads to Increased, Liver Steatosis | Strong support. The relationship between accumulation of triglycerides and liver steatosis is broadly accepted and consistently supported across taxa.
Overall | Strong support. Extensive understanding of the relationships between events from empirical studies from a variety of taxa, including frequent testing in lab mammals.

Domain of applicability:
Life Stage: The life stage applicable to this AOP is all life stages with a liver. Older individuals are more likely to manifest this adverse outcome pathway (adults > juveniles ) due to accumulation of triglycerides.
Sex: This AOP applies to both males and females.
Taxonomic: This AOP appears to be present broadly in vertebrates, with most representative studies in mammals (humans, lab mice, lab rats).

Essentiality of the key events:
2. Essentiality of Key Events: Are downstream KEs and/or the AO prevented if an upstream KE is blocked?
Key Event (KE) | Level of Support Strong = Direct evidence from specifically designed experimental studies illustrating essentiality and direct relationship between key events. Moderate = Indirect evidence from experimental studies inferring essentiality of relationship between key events due to difficulty in directly measuring at least one of key events.
MIE 167 Activation, LXR | Strong support. Activation of Liver X receptor is a primary activator for increases in genes linked to regulation of de novo fatty acid synthesis. However, expression of these genes can be elicited by other nuclear receptors and molecular processes.
KE 2199 Increased, Expression of LXR activated genes | Strong support. Increased, expression of LXR activated genes is one pathway linked to increases in de novo fatty acid synthesis. However, a variety of molecular signals and corresponding cellular changes are required in order for de novo fatty acid synthesis to increase.
KE 89 Synthesis, De Novo Fatty Acid (FA) | Moderate support. Increase in de novo fatty acid synthesis is a primary factor in increased triglyceride levels in cells. However, triglycerides increase in cells via a number of pathways, including increased triglyceride influx into cells.
KE 291 Accumulation, Triglyceride | Strong support. Accumulation of triglyceride is linked to liver steatosis. Evidence is available from toxicant, gene-knockout, and high lipid diet studies.
AO 459 Increased, Liver Steatosis | Strong support. Liver steatosis occurs due to a variety of stressors and breakdown of multiple biochemical pathways and physiological changes with resulting increases in triglyceride levels. Evidence is available from toxicant and high lipid diet studies.

Weight of evidence:
3. Empirical Support for Key Event Relationship: Does empirical evidence support that a change in KEup leads to an appropriate change in KEdown?
Key Event Relationship (KER) | Level of Support Strong = Experimental evidence from exposure to toxicant shows consistent change in both events across taxa and study conditions.
Relationship 3103: Activation, LXR leads to Increased, Expression of LXR activated genes | Strong support. Increases in Liver X receptor expression lead to increases in genes linked to regulation of de novo fatty acid synthesis, primarily from studies examining TOXCAST data, as well as changes in gene expression levels after exposure to chemical stressors.
Relationship 3104: Increased, Expression of LXR activated genes leads to Synthesis, De Novo Fatty Acid (FA) | Strong support. Increases in expression of LXR activated genes lead to increases in de novo fatty acid synthesis, primarily through measured increases in gene expression and increased triglyceride levels. Increased de novo fatty acid synthesis is inferred from increased triglyceride levels rather than directly observed.
Relationship 110: Synthesis, De Novo Fatty Acid (FA) leads to Accumulation, Triglyceride | Strong support. Increases in de novo fatty acid synthesis is recognized as a primary pathway to accumulation of triglycerides.
Relationship 2265: Accumulation, Triglyceride leads to Increased, Liver Steatosis | Strong support. Increases in accumulation of triglyceride is recognized as a primary pathway to liver steatosis.
Overall | Strong support. Evidence from empirical studies shows consistent change in both events from a variety of taxa, including frequent testing in lab mammals.

Known modulating factors:
Modulating Factor (MF) | Influence or Outcome | KER(s) involved
| |

References:
Angrish, M.M., Kaiser, J.P., McQueen, C.A., and Chorley, B.N. 2016. Tipping the Balance: Hepatotoxicity and the 4 Apical Key Events of Hepatic Steatosis. Toxicological Sciences 150(2): 261-268.
Landesmann, B., Goumenou, M., Munn, S., and Whelan, M. 2012. Description of Prototype Modes-of-Action Related to Repeated Dose Toxicity. European Commission Report EUR 25631, 49 pages. https://op.europa.eu/en/publication-detail/-/publication/d2b09726-8267-42de-8093-8c8981201d65/language-en
Mellor, C.L., Steinmetz, F.P., and Cronin, T.D. 2016. The identification of nuclear receptors associated with hepatic steatosis to develop and extend adverse outcome pathways. Critical Reviews in Toxicology, 46(2): 138-152.
Moya, M., Gomez-Lechon, M.J., Castell, J.V., and Jovera, R. 2010. Enhanced steatosis by nuclear receptor ligands: A study in cultured human hepatocytes and hepatoma cells with a characterized nuclear receptor expression profile. Chemico-Biological Interactions 184: 376–387.
Negi, C.K., Bajard, L., Kohoutek, J., and Blaha, L. 2021. An adverse outcome pathway based in vitro characterization of novel flame retardants-induced hepatic steatosis. Environmental Pollution 289: 117855.
Postic, C. and Girard, J. 2008. Contribution of de novo fatty acid synthesis to hepatic steatosis and insulin resistance: lessons from genetically engineered mice. The Journal of Clinical Investigation 118(3): 829-838.
Schultz, J.R., Tu, H., Luk, A., Repa, J.J., Media, J.C., Li, L., Schwendner, S., Wang, S., Thoolen, M., Mangelsdorf, D.J., Lustig, K.D., and Shan, B. 2000. Role of LXRs in control of lipogenesis. Genes and Development 14:2831–2838.